MNXR148148: 1-Acyl-sn-glycero-3-phosphoethanolamine aldehydohydrolase

Reaction: L-2-Lysophosphatidylethanolamine + H2O = sn-glycero-3-phosphoethanolamine + Carboxylic acid
Not balanced or not checked.
EC numbers: 3.1.1.5 (lysophospholipase)

The same reaction in each source database:
- ModelSEED rxn06375 (1-Acyl-sn-glycero-3-phosphoethanolamine aldehydohydrolase; R03416): H2O + L-2-Lysophosphatidylethanolamine = Carboxylic acid + H+ + Glycerophosphoethanolamine
